Pathway figure: MicroRNA Network Dysregulated in Asthma Controls IL-6 Production in Bronchial Epithelial Cells
Paper: A MicroRNA Network Dysregulated in Asthma Controls IL-6 Production in Bronchial Epithelial Cells. Rocio T. Martinez-Nunez, et al. PLoS One. 2014;9(10):e111659. PMC4216117, Figure 2
Text mining of the figure suggests these Homo sapiens genes: SMAD2, MTOR, IRF2, IKBKB, NFKBID, IL6, MAPK14, NFKBIE, IKBIP, CEBPB, GER

Caption: A, B, C, and D: Interferon (IFN) alpha and beta signalling pathway, TGF-β signalling pathway, IL-6 and IL-8 secretion pathways, respectively, with the different microRNAs targeting effectors in each pathway.
